Reaction: juvenile hormone III + an oxidized flavin + H2O = methyl (2E,6E)-farnesoate + a reduced flavin + O2
Not balanced or not checked.

The same reaction in each source database:
- MetaCyc: methyl (2E,6E)-farnesoate + dioxygen + a reduced [NADPH-hemoprotein reductase] => juvenile hormone III + an oxidized [NADPH-hemoprotein reductase] + H2O

Names: methyl farnesoate epoxidase
EC numbers: 1.14.14.127 (methyl farnesoate epoxidase)
Source identifiers: MetaCyc RXN-11621
MetaNetX MNXR150148
